# ADGRF3
Organism: Homo sapiens
Protein name: Adhesion G protein-coupled receptor F3

Ligands in cell-cell communication lists:
Glycerol: listed by MetaLinksDB; metabolite binding; score 545
Sulfate: listed by MetaLinksDB; metabolite binding; score 545